iAM_Pc455: Glycine and Serine Metabolism
Organism: Plasmodium cynomolgi strain B
3 reactions and 7 genes.
The model file names no subsystems; reactions are grouped by the subsystem or pathway that their identifiers have in BiGG, VMH, KEGG or MetaCyc, so a group may be only a fragment of its pathway.

1. Glycine hydroxymethyltransferase, reversible, EC 2.1.2.1
   L-Serine + 5,6,7,8-Tetrahydrofolate ⇌ Glycine + H2O + 5,10-Methylenetetrahydrofolate  (cytosol)
   Genes: PCYB_146130 or PCYB_125900

2. Glycerate kinase, EC 2.7.1.31, 2.7.1.165
   ATP + (R)-Glycerate → D-Glycerate 2-phosphate + ADP + H+  (cytosol)
   Genes: PCYB_121220

3. Glycine cleavage system  mitochondrial, EC 1.4.4.2, 1.8.1.4, 2.1.2.10
   Glycine + NAD+ + 5,6,7,8-Tetrahydrofolate → CO2 + 5,10-Methylenetetrahydrofolate + NADH + Ammonium  (mitochondria)
   Genes: PCYB_093890 and PCYB_145780 and (PCYB_111510 or PCYB_126290)

Genes: PCYB_146130, PCYB_125900, PCYB_121220, PCYB_093890, PCYB_145780, PCYB_111510, PCYB_126290